Organism: Homo sapiens

Regulation collected from pathway and interaction resources:
CDK1 (Cyclin-dependent kinase 1) activates [this gene product] [HPRD, HPRD-phos, PhosphoPoint, PhosphoSite, RLIMS-P, SIGNOR, Sparser, Wang, dbPTM, iPTMnet, phosphoELM; PMID 11135364, 16427064, 16964243, 17287340, 17693683, 17924679, 18212344, 18452278, 18491316, 18578522, 18669648, 18707149, 18767875, 19413330, 19415658, 19651622, 19664994, 19664995, 20058876, 20068231, 20230923, 8125092, 8325880, 8376365, 16083285, 16094384, 17081983, 8245003, 8325881, 93315482, 94064639, 9731215, 33839152, 1737801, 18187866, 18220336, 19690332]
MAPK3 (Mitogen-activated protein kinase 3) inhibits (majority of sources) or activates [this gene product] [HPRD, HPRD-phos, PhosphoPoint, PhosphoSite, SIGNOR, Wang, iPTMnet, phosphoELM; PMID 11135364, 16964243, 17287340, 17693683, 17924679, 18212344, 18452278, 18491316, 18669648, 18707149, 18767875, 19413330, 19415658, 19651622, 19664994, 19664995, 20058876, 20068231, 20230923, 8125092, 8325880, 8376365, 16083285, 16094384, 17081983, 8245003, 94064639, 9731215, 1737801, 19033656, 19162178, 25692552, 26505358, 30628717, 8144611, 8314790, 9712920]
PRKACA (cAMP-dependent protein kinase catalytic subunit alpha) inhibits [this gene product] [HPRD, HPRD-phos, PhosphoPoint, PhosphoSite, SIGNOR, iPTMnet, phosphoELM; PMID 16964243, 17287340, 17693683, 17924679, 18212344, 18452278, 18669648, 18767875, 19413330, 19415658, 19651622, 19664994, 19664995, 20068231, 8002936, 8376365, 10913145, 11415983, 17081983, 7925472, 8245003, 94064639, 17001604, 8125092]
CAMK2A (Calcium/calmodulin-dependent protein kinase type II subunit alpha) inhibits (majority of sources) or activates [this gene product] [PhosphoSite, SIGNOR, Wang, iPTMnet; PMID 10913145, 11015208, 11058583, 14645234, 16554300, 19359244, 20110360, 21768358, 26087399, 26317901, 27041561, 27130664, 30320402, 30786936, 31546234, 7775478, 7925472, 8125092, 8245003, 9271428, 9686569, 16982419]
CSNK2A1 (Casein kinase II subunit alpha) acts on [this gene product] [HPRD, HPRD-phos, PhosphoPoint, PhosphoSite, iPTMnet, phosphoELM; PMID 16964243, 17287340, 17693683, 17924679, 18212344, 18452278, 18669648, 18767875, 19413330, 19415658, 19651622, 19664994, 19664995, 20068231, 8002936, 8376365, 10913145, 11415983, 17081983, 7925472, 8245003, 94064639]
PRKCB (Protein kinase C beta type) inhibits [this gene product] [BEL-Large-Corpus, HPRD, PhosphoPoint, PhosphoSite, SIGNOR, iPTMnet, phosphoELM; PMID 11135364, 16083285, 16094384, 16427064, 16964243, 17081983, 8125092, 8245003, 8325880, 8325881, 8376365, 93315482, 94064639, 9731215, 15212693, 7637391, 9271428]
PAK1 (Serine/threonine-protein kinase PAK 1) inhibits [this gene product] [HPRD, InnateDB, PhosphoNetworks, PhosphoSite, REACH, RLIMS-P, SIGNOR, Sparser, iPTMnet, phosphoELM; PMID 14645234, 10913145, 16964243, 17081983, 7925472, 8002936, 8245003, 8376365, 94064639, 19162178, 19165420, 19925864, 20621182, 22315597, 29209279]
MAPK13 (Mitogen-activated protein kinase 13) inhibits (majority of sources) or activates [this gene product] [HPRD, NCI-PID, PhosphoNetworks, PhosphoSite, SIGNOR, Wang, iPTMnet, phosphoELM; PMID 11135364, 16083285, 16094384, 16427064, 16964243, 17081983, 8125092, 8245003, 8325880, 8325881, 8376365, 93315482, 94064639, 9731215]
CDK5 (Cyclin-dependent kinase 5) inhibits [this gene product] [HPRD, PhosphoSite, REACH, SIGNOR, Sparser, iPTMnet, phosphoELM; PMID 16925597, 20630875, 26708747, 26944284]
CAMK4 (Calcium/calmodulin-dependent protein kinase type IV) inhibits (majority of sources) or activates [this gene product] [HPRD, PhosphoSite, REACH, SIGNOR, Sparser, Wang, iPTMnet, phosphoELM; PMID 10366852, 22108198, 7925472]
AURKB (Aurora kinase B) activates [this gene product] [NCI-PID, PhosphoPoint, Wang; PMID 16537398, 17199039]
MAPK1 (Mitogen-activated protein kinase 1) inhibits (majority of sources) or activates [this gene product] [HPRD, KEGG, PhosphoSite, RLIMS-P, SIGNOR, Wang, iPTMnet, phosphoELM; PMID 20630875, 26881937]
MAPK8 (Mitogen-activated protein kinase 8) inhibits [this gene product] [HPRD, PhosphoSite, SIGNOR, Sparser, iPTMnet, phosphoELM; PMID 20630875, 30087586]
UHMK1 (Serine/threonine-protein kinase Kist) inhibits [this gene product] [HPRD, PhosphoPoint, PhosphoSite, SIGNOR, iPTMnet, phosphoELM; PMID 7724523, 19033656]
AURKA (Aurora kinase A) inhibits [this gene product] [PhosphoPoint, SIGNOR; PMID 33037191]
CAMK2B (Calcium/calmodulin-dependent protein kinase type II subunit beta) inhibits (majority of sources) or activates [this gene product] [HPRD, PhosphoSite, SIGNOR, Wang, iPTMnet, phosphoELM; PMID 9686569]
CDK2 (Cyclin-dependent kinase 2) acts on [this gene product] [HPRD, NetworKIN, PhosphoSite, iPTMnet, phosphoELM; PMID 17570479]
MAPK10 (Mitogen-activated protein kinase 10) inhibits [this gene product] [HPRD, PhosphoSite, SIGNOR, iPTMnet, phosphoELM; PMID 20630875]
MAPK14 (Mitogen-activated protein kinase 14) acts on [this gene product] [NetworKIN, iPTMnet; PMID 17570479]
MAPK9 (Mitogen-activated protein kinase 9) inhibits [this gene product] [HPRD, PhosphoSite, SIGNOR, iPTMnet, phosphoELM; PMID 20630875]
PIWIL1 (Piwi-like protein 1) acts on [this gene product] [Lit-BM-17, REACH; PMID 26317901]
PRKACB (cAMP-dependent protein kinase catalytic subunit beta) activates [this gene product] [NetworKIN, Wang; PMID 17570479]
PRKACG (cAMP-dependent protein kinase catalytic subunit gamma) activates [this gene product] [Sparser, Wang; PMID 22108198]
PTP4A3 (Protein tyrosine phosphatase type IVA 3) acts on [this gene product] [DEPOD; PMID 20806969]
RPS6KA3 (Ribosomal protein S6 kinase alpha-3) acts on [this gene product] [NetworKIN, PhosphoSite; PMID 17570479]
Signalling regulators without a cited paper, each activates [this gene product]: CAMK2D, CAMK2G, CCNB1, CD2, PBX1, PRKAR1A, PRKAR1B, PRKAR2A, PRKAR2B [Wang]
Signalling regulators without a cited paper, each acts on [this gene product]: CDK10, CDK11B, CDK12, CDK13, CDK16, CDK17, CDK18, CDK19, CDK20, CDK3, CDK4, CDK6, CDK7, CDK8, CDK9, MAPK15, MAPK4, MAPK6, MAPK7, NLK, PRKX, PRKY [HPRD, PhosphoSite, phosphoELM]; MAPK11, MAPK12 [iPTMnet]; PRKG1 [PhosphoSite]
E2F4 (Transcription factor E2F4) induces transcription of [this gene product] [DoRothEA-A, ExTRI, HTRIdb, NTNU.Curated, PAZAR, RegNetwork, TRED, DoRothEA confidence A; PMID 12446714, 17531812, 21247883]
JUN (Transcription factor Jun) induces transcription of [this gene product] [ExTRI, JASPAR, TRRUST, DoRothEA confidence A; PMID 15474303, 17182846]
AR (Androgen receptor) regulates transcription of [this gene product] [HTRIdb; PMID 20610535]
CREB1 (Cyclic AMP-responsive element-binding protein 1) induces transcription of [this gene product] [TRRUST, DoRothEA confidence D; PMID 23000483]
E2F1 (Transcription factor E2F1) induces transcription of [this gene product] [ARACNe-GTEx, ExTRI, NTNU.Curated, Pavlidis2021, ReMap, DoRothEA confidence C; PMID 22911364]
EGR1 (Early growth response protein 1) induces transcription of [this gene product] [ExTRI, NTNU.Curated, PAZAR, ReMap, TRRUST, DoRothEA confidence A; PMID 19786090]
KLF10 (Krueppel-like factor 10) represses transcription of [this gene product] [TRRUST, DoRothEA confidence D; PMID 18930345]
LYL1 (Protein lyl-1) induces transcription of [this gene product] [ExTRI, TRRUST, DoRothEA confidence D; PMID 23000483]
MYC (Myc proto-oncogene protein) induces transcription of [this gene product] [DoRothEA-A, HTRI, HTRIdb, RegNetwork, TRED, DoRothEA confidence A; PMID 12695333]
TFDP1 (Transcription factor Dp-1) induces transcription of [this gene product] [ARACNe-GTEx, ExTRI, NTNU.Curated, ReMap, DoRothEA confidence C; PMID 22911364]
hsa-miR-101-3p targets the mRNA of [this gene product] [miRDeathDB, miRTarBase, ncRDeathDB; PMID 21915098, 23071542, 23483142, 25607713]
hsa-miR-101* targets the mRNA of [this gene product] [miRDeathDB, ncRDeathDB; PMID 21915098, 23483142, 25607713]
hsa-miR-223-3p targets the mRNA of [this gene product] [miR2Disease, miRTarBase, miRecords; PMID 22470493, 23584479, 18555017]
hsa-miR-9 targets the mRNA of [this gene product] [miRTarBase; PMID 20362537, 24043603]
hsa-miR-143 targets the mRNA of [this gene product] [miRTarBase; PMID 33991434]
hsa-miR-193b-3p targets the mRNA of [this gene product] [miRTarBase; PMID 32855702]
hsa-miR-200a-3p targets the mRNA of [this gene product] [miRTarBase; PMID 33568625]
hsa-miR-210-3p targets the mRNA of [this gene product] [miRTarBase; PMID 25187177]
hsa-miR-221 targets the mRNA of [this gene product] [miRTarBase; PMID 25928257]
hsa-miR-513a-5p targets the mRNA of [this gene product] [miRTarBase; PMID 31702387]
Small molecules without a cited paper, each acts on [this gene product]: 36314, 5311497 [CancerDrugsDB]
Phosphorylation at Ser16 by PRKACA [HPRD, KEA, PhosphoSite, SIGNOR, phosphoELM; PMID 16964243, 17287340, 17693683, 17924679, 18212344, 18452278, 18669648, 18767875, 19413330, 19415658, 19651622, 19664994, 19664995, 20068231, 8002936, 8376365, 10913145, 17081983, 7925472, 8245003, 94064639, 8125092]; CSNK2A1 [HPRD, KEA, PhosphoSite, phosphoELM; PMID 16964243, 17287340, 17693683, 17924679, 18212344, 18452278, 18669648, 18767875, 19413330, 19415658, 19651622, 19664994, 19664995, 20068231, 8002936, 8376365, 10913145, 17081983, 7925472, 8245003, 94064639]; PAK1 [HPRD, KEA, PhosphoNetworks, PhosphoSite, REACH, RLIMS-P, SIGNOR, Sparser, phosphoELM; PMID 10913145, 16964243, 17081983, 7925472, 8002936, 8245003, 8376365, 94064639, 14645234, 19162178, 19165420, 20621182, 29209279]; CAMK4 [HPRD, PhosphoSite, REACH, SIGNOR, Sparser, phosphoELM; PMID 10366852, 22108198, 7925472]; CAMK2A [PhosphoSite, SIGNOR; PMID 16982419, 9686569]; CAMK2B [HPRD, PhosphoSite, SIGNOR, phosphoELM; PMID 9686569]; RPS6KA3 [PhosphoSite]
Phosphorylation at Ser25 by CDK1 [HPRD, KEA, PhosphoSite, SIGNOR, dbPTM, phosphoELM; PMID 11135364, 16964243, 17287340, 17693683, 17924679, 18212344, 18452278, 18491316, 18669648, 18707149, 18767875, 19413330, 19415658, 19651622, 19664994, 19664995, 20058876, 20068231, 20230923, 8125092, 8325880, 8376365, 16083285, 16094384, 17081983, 8245003, 94064639, 9731215, 1737801, 18220336, 19690332]; MAPK3 [HPRD, KEA, PhosphoSite, SIGNOR, phosphoELM; PMID 11135364, 16964243, 17287340, 17693683, 17924679, 18212344, 18452278, 18491316, 18669648, 18707149, 18767875, 19413330, 19415658, 19651622, 19664994, 19664995, 20058876, 20068231, 20230923, 8125092, 8325880, 8376365, 16083285, 16094384, 17081983, 8245003, 94064639, 9731215]; PRKCB [HPRD, KEA, PhosphoSite, SIGNOR, phosphoELM; PMID 11135364, 16083285, 16094384, 16964243, 17081983, 8125092, 8245003, 8325880, 8376365, 94064639, 9731215, 7637391, 9271428]; MAPK13 [HPRD, KEA, NCI-PID, PhosphoNetworks, PhosphoSite, SIGNOR, phosphoELM; PMID 11135364, 16083285, 16094384, 16964243, 17081983, 8125092, 8245003, 8325880, 8376365, 94064639, 9731215]; MAPK1 [HPRD, PhosphoSite, RLIMS-P, phosphoELM; PMID 26881937]; MAPK8 [HPRD, PhosphoSite, phosphoELM]; MAPK10 [HPRD, PhosphoSite, phosphoELM]; MAPK9 [HPRD, PhosphoSite, phosphoELM]; CDK2 [HPRD, PhosphoSite, phosphoELM]; MAPK6 [HPRD, PhosphoSite, phosphoELM]; MAPK4 [HPRD, PhosphoSite, phosphoELM]; MAPK7 [HPRD, PhosphoSite, phosphoELM]; MAPK15 [HPRD, PhosphoSite, phosphoELM]; NLK [HPRD, PhosphoSite, phosphoELM]
Phosphorylation at Ser38 by CDK1 [HPRD, KEA, PhosphoSite, RLIMS-P, SIGNOR, Sparser, dbPTM, phosphoELM; PMID 16427064, 16964243, 17287340, 17693683, 17924679, 18212344, 18452278, 18491316, 18578522, 18669648, 18767875, 19413330, 19415658, 19651622, 19664994, 19664995, 20058876, 20068231, 20230923, 8125092, 8376365, 17081983, 8245003, 8325881, 93315482, 9731215, 1737801, 18187866, 19690332, 8325880]; PRKCB [BEL-Large-Corpus, HPRD, KEA, PhosphoSite, SIGNOR, phosphoELM; PMID 16427064, 16964243, 17081983, 8125092, 8245003, 8325880, 8325881, 8376365, 93315482, 9731215, 15212693, 7637391, 9271428]; MAPK13 [HPRD, KEA, NCI-PID, PhosphoNetworks, PhosphoSite, SIGNOR, phosphoELM; PMID 16427064, 16964243, 17081983, 8125092, 8245003, 8325880, 8325881, 8376365, 93315482, 9731215]; PAK1 [HPRD, PhosphoSite, REACH, SIGNOR, Sparser, phosphoELM; PMID 10913145, 19162178, 19925864, 20621182]; CDK5 [HPRD, PhosphoSite, REACH, SIGNOR, Sparser, phosphoELM; PMID 16925597, 20630875, 26708747, 26944284]; MAPK8 [HPRD, PhosphoSite, SIGNOR, Sparser, phosphoELM; PMID 20630875, 30087586]; UHMK1 [HPRD, PhosphoSite, SIGNOR, phosphoELM; PMID 19033656]; MAPK10 [HPRD, PhosphoSite, SIGNOR, phosphoELM; PMID 20630875]; MAPK3 [HPRD, PhosphoSite, SIGNOR, phosphoELM; PMID 9731215]; MAPK1 [HPRD, PhosphoSite, SIGNOR, phosphoELM; PMID 20630875]; MAPK9 [HPRD, PhosphoSite, SIGNOR, phosphoELM; PMID 20630875]; CDK2 [HPRD, PhosphoSite, phosphoELM]; MAPK6 [HPRD, PhosphoSite, phosphoELM]; MAPK4 [HPRD, PhosphoSite, phosphoELM]; MAPK7 [HPRD, PhosphoSite, phosphoELM]; MAPK15 [HPRD, PhosphoSite, phosphoELM]; NLK [HPRD, PhosphoSite, phosphoELM]; CDK3 [HPRD, PhosphoSite, phosphoELM]; CDK10 [HPRD, PhosphoSite, phosphoELM]; CDK4 [HPRD, PhosphoSite, phosphoELM]; CDK6 [HPRD, PhosphoSite, phosphoELM]; CDK7 [HPRD, PhosphoSite, phosphoELM]; CDK8 [HPRD, PhosphoSite, phosphoELM]; CDK19 [HPRD, PhosphoSite, phosphoELM]; CDK11B [HPRD, PhosphoSite, phosphoELM]; CDK9 [HPRD, PhosphoSite, phosphoELM]; CDK13 [HPRD, PhosphoSite, phosphoELM]; CDK12 [HPRD, PhosphoSite, phosphoELM]; CDK16 [HPRD, PhosphoSite, phosphoELM]; CDK17 [HPRD, PhosphoSite, phosphoELM]; CDK18 [HPRD, PhosphoSite, phosphoELM]; CDK20 [HPRD, PhosphoSite, phosphoELM]
Phosphorylation at Ser63 by PRKACA [HPRD, KEA, PhosphoSite, SIGNOR, phosphoELM; PMID 17287340, 17924679, 18212344, 18669648, 18767875, 19651622, 20068231, 8002936, 8376365, 10913145, 11415983, 17081983, 8125092]; CSNK2A1 [HPRD, KEA, PhosphoSite, phosphoELM; PMID 17287340, 17924679, 18212344, 18669648, 18767875, 19651622, 20068231, 8002936, 8376365, 10913145, 11415983, 17081983]; PRKG1 [PhosphoSite]; PRKX [HPRD, PhosphoSite, phosphoELM]; PRKY [HPRD, PhosphoSite, phosphoELM]
Binding partners, no direction known: HSPA5 [HINT, HPRD, SPIKE; PMID 10197448, 26496610, 7724523, 16713569]; HSPA8 [BioGRID, HINT, HPRD, SPIKE; PMID 10197448, 29568061, 16713569]; SIVA1 [BioGRID, Lit-BM-17; PMID 26497317, 21768358]; UBQLN4 [HPRD, SPIKE; PMID 16713569]

Intercellular roles and location: intracellular
NetPath pathways: Thymic stromal lymphopoietin (TSLP); Tumor necrosis factor (TNF) alpha

Target: STMN1
Identifier: P16949
Protein name: Stathmin